Critical PPIs and proteins involved in the virus life cycle
Targeting protein-protein interaction interfaces in COVID-19 drug discovery. Chung-ke Chang, et al. Comput Struct Biotechnol J. 2021;19:2246-2255. PMC8064971, Fig. 2

Critical PPIs and proteins involved in the virus life cycle. The PPIs suitable for inhibitor design are highlighted in red. Host proteins involved in CoV processing might be candidates that can be targeted through the PPII strategy: these include primary cellular receptors for CoV, such as ACE2 or DPP4, and host proteases, such as TMPRSS2 or furin. Host receptors are recognized by CoV spike proteins and the binding of receptor and S1 domain of S protein subsequently activates the conformational changes of S protein. For host proteases, the serine protease TMPRSS2 is responsible for two distinct functions during the CoV infection, including an alternative pathway for viral entry and activation of S protein for virus-cell fusion . In parallel, the protease furin, which is predominantly expressed on the trans-Golgi network and intracellular vesicles, activates the S protein by cleaving at the S1/S2 cleavage site, thus facilitating membrane fusion , . PPII inhibitors targeting host receptors and proteases may provide a potent way to prevent CoV from entering host cells during the early stages of infection. During later stages of infection, N protein dimerization and interaction with viral RNA is required for formation of RNP complexes and viral assembly. Targeting N dimers using a PPII strategy is a potential mechanism of inhibiting late steps of viral production. (For interpretation of the references to colour in this figure legend, the reader is referred to the web version of this article.)

Candidate Homo sapiens genes, from OCR of the figure and alias matching: TMPRSS2, ACE2, FURIN, PPP1CA, PPIA
